Flavonol 3-O-D-glycoside
KEGG compound C15555
Also called: Flavonol 3-O-beta-D-glycoside

Properties:
Formula: C21H20O8
Exact mass: 400.1158
Mol weight: 400.3787

Reactions:
UDP-D-xylose + Flavonol 3-O-D-glycoside <=> UDP + Flavonol 3-O-D-xylosylglycoside (R03268, EC 2.4.2.35)

Comment:
Generic compound in reaction hierarchy
Glucoside or galactoside

Cross-references:
PubChem: 17396547
ChEBI: 16816
NIKKAJI: J2.742.724C J397.687D
